Ortholog: general secretion pathway protein L
KEGG ortholog K02461
Symbol: gspL

[Pathways]
* Bacterial secretion system (map03070)
* Biofilm formation - Vibrio cholerae (map05111)

[Functional classification]
* KEGG Orthology (KO) > Brite Hierarchies > Protein families: signaling and cellular processes > Secretion system
* Secretion system > Type II secretion system > General secretion pathway protein

[Genes in model organisms]
* Escherichia coli K-12 MG1655: yghE, gspL
* Pseudomonas aeruginosa PAO1: PA0683, xcpY

[Cross-references]
* COG: COG3297
* TC: 3.A.15

[References]
* Reeves PJ et al. Molecular cloning and characterization of 13 out genes from Erwinia carotovora subspecies carotovora: genes encoding members of a general secretion pathway (GSP) widespread in gram-negative bacteria. Mol Microbiol 8:443-56 (1993) PMID:8326859
